Candidate Homo sapiens genes, from OCR of the figure and alias matching: GFPT1, OGT

Caption: The hexosamine biosynthesis pathway (HBP) and the O-GlcNAc posttranslational modification. (a) An estimated 1–3% of the total glucose enters HBP. The key enzymatic reaction of this pathway is the addition of an amino group from glutamine to fructose-6-phosphate by the rate-limiting enzyme glutamine-fructose-6-phosphate amidotransferase (GFAT). Following subsequent steps (addition of an acetyl group, converting 6-phosphate to 1-phosphate and finally the transfer to UDP), the end product of HBP is uridine diphosphate N-acetylglucosamine (UDP-GlcNAc). (b) The majority of UDP-GlcNAc is utilized in the endoplasmic reticulum and the Golgi apparatus for various glycolipid, glycoprotein, and glycan synthesis. A small, but significant, percentage of UDP-GlcNAc serves as a substrate pool for the dynamic, reversible posttranslational modification termed O-GlcNAc. A single N-acetylglucosamine group is attached to the Ser/Thr residues of target proteins by O-GlcNAc transferase, while the removal of this group is managed by the enzyme O-GlcNAcase. O-GlcNAc modification occurs predominantly in the cytoplasm and in the nucleus, and it is strongly dependent on substrate availability (i.e., the metabolic flux through HBP).
Paper: The Role of Stress-Induced O-GlcNAc Protein Modification in the Regulation of Membrane Transport. Viktória Fisi, et al. Oxid Med Cell Longev. 2017;2017:1308692. PMC5804373, Figure 1
Pathway figure: The hexosamine biosynthesis pathway (HBP) and the O-GlcNAc posttranslational modification
